MNXR161431: Phospholipid: diacylglycerol acyltransferase (16:1(9Z)/14:0/16:1(9Z))

Reaction: 1,2-Diacyl-sn-glycerol(16:1(9Z)/14:0) (MNXM1091519) + Phosphatidylethanolamine(18:1(9Z)/16:1(9Z)) (MNXM1093877) = Triacylglycerol (16:1(9Z)/14:0/16:1(9Z)) (MNXM1094187) + 1-Oleoylglycerophosphoethanolamine (Delta 9) (MNXM9584)
Not balanced or not checked.
Compounds:
- 1,2-Diacyl-sn-glycerol(16:1(9Z)/14:0) (MNXM1091519; biggM:12dgr1619Z140)
- Phosphatidylethanolamine(18:1(9Z)/16:1(9Z)) (MNXM1093877; biggM:pe1819Z1619Z)
- Triacylglycerol (16:1(9Z)/14:0/16:1(9Z)) (MNXM1094187; biggM:tag1619Z1401619Z)
- 1-Oleoylglycerophosphoethanolamine (Delta 9) (MNXM9584; biggM:peole_hs), C23H46NO7P, charge 0, SMILES CCCCCCCC/C=C/CCCCCCCC(=O)OCC(O)COP(=O)(O)OCCN

The same reaction in each source database:
- BiGG PLDAGAT_HDE_MYRS_HDE_PE_13_c (Phospholipid: diacylglycerol acyltransferase (16:1(9Z)/14:0/16:1(9Z))): 1-Acyl-sn-glycero-3-phosphoethanolamine (n-C18:1) + Triacylglycerol (16:1(9Z)/14:0/16:1(9Z)) = 1,2-Diacyl-sn-glycerol(16:1(9Z)/14:0) + Phosphatidylethanolamine(18:1(9Z)/16:1(9Z))
